Caption: KEGG assignments to pathways related to hydrocarbon metabolism (left) and relative abundance of transcripts mapping to each step (right). The height of the bars in the pathway diagrams represents the number of transcripts (log scale at upper left) summed over samples P16, P52 and NP52, whereas the colors represent enrichment (red) or depletion (green) in the plume samples and darker colors indicate statistically significant differences.
Paper: Transcriptional response of bathypelagic marine bacterioplankton to the Deepwater Horizon oil spill. Adam R Rivers, et al. ISME J. 2013 Dec;7(12):2315-2329. PMC3834857, F2
Pathway figure: KEGG assignments to pathways related to hydrocarbon metabolism (left) and relative abundance of transcripts mapping to each step (right)
